Reaction: 2 NADH + (6R)-5,10-methylene-5,6,7,8-tetrahydrofolate + Ferredoxin (oxidized form 4:2) = (6S)-5-methyl-5,6,7,8-tetrahydrofolate + Ferredoxin (reduced form 4:2) + 2 NAD(+)
Not balanced or not checked.
Compounds:
- NADH (MNXM10; chebi:57945), C21H27N7O14P2, charge -2, SMILES NC(=O)C1=CN([C@@H]2O[C@H](COP(=O)([O-])OP(=O)([O-])OC[C@H]3O[C@@H](N4C=NC5=C4N=CN=C5N)[C@H](O)[C@@H]3O)[C@@H](O)[C@H]2O)C=CC1
- (6R)-5,10-methylene-5,6,7,8-tetrahydrofolate (MNXM1102150; chebi:15636), C20H21N7O6, charge -2, SMILES NC1=NC2=C(C(=O)N1)N1CN(C3=CC=C(C(=O)N[C@@H](CCC(=O)[O-])C(=O)[O-])C=C3)C[C@H]1CN2
- Ferredoxin (oxidized form 4:2) (MNXM145541; biggM:fdxo_42)
- (6S)-5-methyl-5,6,7,8-tetrahydrofolate (MNXM1363963; chebi:18608), C20H23N7O6, charge -2, SMILES CN1C2=C(N=C(N)NC2=O)NC[C@@H]1CNC1=CC=C(C(=O)N[C@@H](CCC(=O)[O-])C(=O)[O-])C=C1
- Ferredoxin (reduced form 4:2) (MNXM145542; biggM:fdxr_42)
- NAD(+) (MNXM8; chebi:57540), C21H26N7O14P2, charge -1, SMILES NC(=O)C1=CC=C[N+]([C@@H]2O[C@H](COP(=O)([O-])OP(=O)([O-])OC[C@H]3O[C@@H](N4C=NC5=C4N=CN=C5N)[C@H](O)[C@@H]3O)[C@@H](O)[C@H]2O)=C1

The same reaction in each source database:
- BiGG: 5-Methyltetrahydrofolate + 2 Nicotinamide adenine dinucleotide + Ferredoxin (reduced form 4:2) = H+ + 5,10-Methylenetetrahydrofolate + 2 Nicotinamide adenine dinucleotide - reduced + Ferredoxin (oxidized form 4:2)

Names: 5,10-methylenetetrahydrofolate reductase (Ferredoxin) Electron bifurcating

Source identifiers: BiGG MTHFR5
MetaNetX MNXR101754
